Linking the metabolism of L
Synergy at work: linking the metabolism of two lactic acid bacteria to achieve superior production of 2-butanol. Mette J. Mar, et al. Biotechnol Biofuels. 2020;13:45. PMC7065357, F1

Linking the metabolism of L. lactis and L. brevis to achieve 2-butanol production. a Metabolic pathway based on L. lactis CS4363 (mBDO added in the medium). The constructed strain encodes: PddABC, diol dehydratase, and DdrAB, reactivase from K. oxytoca; SadB, secondary alcohol dehydrogenase from A. xylosoxidans. Pathways in gray indicate activities that have been eliminated. Dashed lines indicate multiple enzymatic steps. b The combined metabolic pathway for L. lactis and L. brevis. Bdh, butanediol dehydrogenase from Enterobacter cloacae. DDH, diol dehydratase; DDHr, diol dehydratase reactivate; SAD, secondary alcohol dehydrogenase. Only heterologously expressed gene activities in L. lactis and activities related to 2-butanol synthesis in L. brevis are highlighted
